Ortholog: Heliothis virescens ascovirus helicase
KEGG ortholog K26852
